# bdbD to bdbC operon

Organism: Bacillus subtilis 168
Source: SubtiWiki

Genes in order:
1. bdbD (BSU_33480): thiol-disulfide oxidoreductase
2. bdbC (BSU_33470): thiol-disulfide oxidoreductase

Activated by: comK
Sigma factor: sigE
